mxtx2 (ZFIN:ZDB-GENE-000710-6)
Organism: Danio rerio
Type: Gene Ontology causal activity model

Annotated activities:
- mxtx2 acts causally upstream of or within cell migration involved in gastrulation [mutant phenotype: PMID 15765511]
- mxtx2 acts causally upstream of or within convergent extension involved in gastrulation [mutant phenotype: PMID 18154948]
- mxtx2 acts causally upstream of or within gastrulation [mutant phenotype: PMID 22421047]
- mxtx2 acts causally upstream of or within endoderm formation [mutant phenotype: PMID 22421047]
- mxtx2 acts causally upstream of or within actin filament organization [mutant phenotype: PMID 18154948]
- mxtx2 acts causally upstream of or within epiboly involved in gastrulation with mouth forming second [mutant phenotype: PMID 18154948]
- mxtx2 has sequence-specific DNA binding [direct assay: PMID 23950494]